Pathway figure: Neuromuscular junction and congenital myasthenic syndromes
Paper: The Neuromuscular Junction and Wide Heterogeneity of Congenital Myasthenic Syndromes. Pedro M. Rodríguez Cruz, et al. Int J Mol Sci. 2018 Jun;19(6):1677. PMC6032286, F1
Possible Homo sapiens genes, matched automatically to the figure's text: CHAT, PREPL, SYT2, VAMP1, COLQ, ACHE, LRP4, COL13A1, MUSK, DOK7, DPAGT1, GFPT1, ALG14, ALG2

Caption: Schematic of the neuromuscular junction (NMJ) and the main molecules involved in congenital myasthenic syndromes. CMS result from presynaptic (ChAT, ChT, MUNC13-1, MYO9, PREPL, SYT2, VAChT, and VAMP1), synaptic basal lamina (COLQ and COL13A1), and postsynaptic defects (AChR subunits: α, β, δ and ε, AGRN, DOK7, MUSK, LRP4, and rapsyn). An increasing number of presynaptic CMS is being reported due to abnormalities in the synthesis, recycling or release of acetylcholine (normal arrows). The Agrin-LRP4-MuSK signaling pathway (bold arrows) is crucial for the clustering of the AChRs at the postsynaptic muscle membrane. Novel genes encoding for ubiquitous molecules (GFPT1, DPAGT1, ALG2, ALG14, and GMPPB) are represented in the endoplasmic reticulum (ER) in a simplified view of the N-glycosylation pathway. Post-translational modifications of the saccharide structure of the AChR and other NMJ proteins take place at the ER and Golgi apparatus (dashed arrows), before reaching the muscle cell surface as mature proteins. ACh, acetylcholine; AChE, acetylcholinesterase; AcCoA, acetyl coenzyme A; Ch, choline; VGNa + C, voltage-gated sodium channel.
